Curated chemical-gene interactions, Comparative Toxicogenomics Database
Organism: Rattus norvegicus

The compound results in increased expression of mRNA:
- Prkce (PMID 15588621)

The compound results in increased expression of protein:
- Prkce (PMID 15588621)

Compound: N''-cyano-N-(6-amino-3,4-dihydro-3-hydroxy-2-methyl-2-dimethoxymethyl-2H-benzopyran-4-yl)-N'-benzylguanidine (MeSH C438686)
